MNXR174571: Mg2+-ATPase

Reaction: H(+) (MNXM1) [side 1] + 1-hexadecanoyl-2-(9Z,12Z-octadecadienoyl)-sn-glycero-3-phosphoethanolamine (MNXM32503) [side 2] + ADP (MNXM40333) [side 1] + phosphate (MNXM9) [side 1] = 1-hexadecanoyl-2-(9Z,12Z-octadecadienoyl)-sn-glycero-3-phosphoethanolamine (MNXM32503) [side 1] + ATP (MNXM3) [side 1] + H2O (WATER) [side 1]
Mass and charge balanced. Transport between compartments.
Compounds:
- H(+) (MNXM1; mnx:PROTON), H, charge 1, SMILES [H+]
- 1-hexadecanoyl-2-(9Z,12Z-octadecadienoyl)-sn-glycero-3-phosphoethanolamine (MNXM32503; chebi:73008), C39H74NO8P, charge 0, SMILES CCCCC/C=C\C/C=C\CCCCCCCC(=O)O[C@H](COC(=O)CCCCCCCCCCCCCCC)COP(=O)([O-])OCC[NH3+]
- ADP (MNXM40333; chebi:456216), C10H12N5O10P2, charge -3, SMILES NC1=NC=NC2=C1N=CN2[C@@H]1O[C@H](COP(=O)([O-])OP(=O)([O-])[O-])[C@@H](O)[C@H]1O
- phosphate (MNXM9; chebi:43474), HO4P, charge -2, SMILES [H]OP(=O)([O-])[O-]
- ATP (MNXM3; chebi:30616), C10H12N5O13P3, charge -4, SMILES NC1=NC=NC2=C1N=CN2[C@@H]1O[C@H](COP(=O)([O-])OP(=O)([O-])OP(=O)([O-])[O-])[C@@H](O)[C@H]1O
- H2O (WATER; mnx:WATER), H2O, charge 0, SMILES [H]O[H]
EC numbers: 3.6.3.1 (Transferred entry: 7.6.2.1)

The same reaction in each source database:
- ModelSEED rxn18244 (Mg2+-ATPase; 3.6.3.1-RXN.ce.metaexp.CPD-8284_CPD-8284; ATP phosphohydrolase (phospholipid-flipping); aminophospholipid-transporting ATPase; flippase; phospholipid-translocating ATPase): H2O [inside] + ATP [inside] + 1-16:0-2-18:2-phosphatidylethanolamine [inside] = ADP [inside] + Phosphate [inside] + H+ [inside] + 1-16:0-2-18:2-phosphatidylethanolamine [outside]
